CMBL (Homo sapiens): relations recorded in HumanCyc
Pathway Commons derived these pairs by rule from the database's reactions. Any PMIDs belong to those reactions, and may not test the pair.

CMBL controls consumption of 4-carboxylatomethylenebut-2-en-4-olide; cis-4-carboxymethylenebut-2-en-4-olide.
CMBL controls production of maleylacetate.